A drug

Properties
* Formula: C22H23NS
* Exact mass: 333.1551
* Mol weight: 333.4897

Efficacy
* Antiparkinsonian, Muscarinic acetylcholine receptor antagonist

Pathways of the targets
* Neuroactive ligand-receptor interaction (hsa04080)
* Cholinergic synapse (hsa04725)

Class
* Neuropsychiatric agent
* DG01491  Muscarinic cholinergic receptor antagonist
* DG01745  Anticholinergic antiparkinson agent

The drug described above: Tropatepine (INN)
KEGG drug D07303

Classification
* Anatomical Therapeutic Chemical (ATC) classification > N NERVOUS SYSTEM > N04 ANTI-PARKINSON DRUGS > N04A ANTICHOLINERGIC AGENTS > N04AA Tertiary amines > N04AA12 Tropatepine
* Drug groups > Neuropsychiatric agent > DG01491  Muscarinic cholinergic receptor antagonist > DG01745  Anticholinergic antiparkinson agent > DG00858  Tropatepine
* Target-based classification of drugs > G Protein-coupled receptors > Rhodopsin family > Acetylcholine (muscarinic) > CHRM

Comment
* Atropine derivative; Tricyclic compound
* ATC code: N04AA12
* Chemical structure group: DG00858

Cross-references
* CAS: 27574-24-9
* PubChem: 51091640
* LigandBox: D07303
* NIKKAJI: J9.902C
